Ppm1m (MGI:MGI:1915155)
GO-CAM causal activity model. Organism: Mus musculus.

Annotated activities:
- Ppm1m acts causally upstream of or within protein dephosphorylation [direct assay: PMID 14654243]
- Ppm1m has phosphoprotein phosphatase activity [direct assay: PMID 14654243]
Other statements:
- Ppm1m (located in nucleus) [direct assay: PMID 14654243]